Automatic matches of the figure's words to Homo sapiens gene names (unchecked): HDAC1, MMP2, MMP7

Caption: Histone modifications in epigenetic mechanisms are indispensable for the development and progression of cervical cancer (A) p300 promotes the acetylation of histone H3K27, H3K9 and H4K16, and enhances the expression of HPVE6/E7 by promoting the recruitment of RNA polymerase (Pol II) to the long control region (LCR) of HPV18 to promote the development of cervical cancer. (B) Tip60 inhibits RNA pol II recruitment of HPV18LCR by enhancing H3K27 and H4K5 acetylation, thereby inhibiting HPVE6/E7 expression and suppressing cervical carcinogenesis. (C) HDAC1 interacts with the nuclear matrix protein SMAR1 to inhibit the recruitment of c-Fos to the E6 promoter to suppress HPVE6 transcription and suppress cervical cancer development. (D) HDAC10 promotes the deacetylation of histone H3 and H4 to suppress the expression of matrix metalloproteinases (MMP2 and MMP7) and further suppress the development of cervical cancer. (E) HDAC10 up-regulates TXNIP protein by inhibiting the expression of miR-223, leading to the overexpression of TXNIP inhibiting Wnt/β-catenin pathway carcinogenesis.
Paper: The research progress on radiation resistance of cervical cancer. Meli Liang, et al. Front Oncol. 2024;14:1380448. PMC11033433, F6
Pathway figure: Research progress on radiation resistance of cervical cancer
